DTTP biosynthesis in Corynebacterium glutamicum (strain ATCC 13032 / DSM 20300 / JCM 1318 / BCRC 11384 / CCUG 27702 / LMG 3730 / NBRC 12168 / NCIMB 10025 / NRRL B-2784 / 534)

Class: Pyrimidine metabolism

Member: Thymidylate synthase, gene thyA (Cgl0844), UniProt Q8NS38, EC 2.1.1.45
  dUMP + (6R)-5,10-methylene-5,6,7,8-tetrahydrofolate = 7,8-dihydrofolate + dTMP [RHEA:12104]
  Location: Cytoplasm
  Function: Catalyzes the reductive methylation of 2'-deoxyuridine-5'-monophosphate (dUMP) to 2'-deoxythymidine-5'-monophosphate (dTMP) while utilizing 5,10-methylenetetrahydrofolate (mTHF) as the methyl donor and reductant in the reaction, yielding dihydrofolate (DHF) as a by-product. This enzymatic reaction provides an intracellular de novo source of dTMP, an essential precursor for DNA biosynthesis.
  Evidence for the pathway: by sequence model
Member: Flavin-dependent thymidylate synthase, gene thyX (Cgl1972), UniProt P40111, EC 2.1.1.148
  dUMP + (6R)-5,10-methylene-5,6,7,8-tetrahydrofolate + NADPH + H(+) = dTMP + (6S)-5,6,7,8-tetrahydrofolate + NADP(+) [RHEA:29043]
  Cofactors: FAD
  Function: Catalyzes the reductive methylation of 2'-deoxyuridine-5'-monophosphate (dUMP) to 2'-deoxythymidine-5'-monophosphate (dTMP) while utilizing 5,10-methylenetetrahydrofolate (mTHF) as the methyl donor, and NADPH and FADH(2) as the reductant.
  Evidence for the pathway: by sequence model
